# MBD2
Organism: Homo sapiens

Complexes listed under this subunit:
GATAD2A, MBD2 [PDB; PDB:2l2l]
MBD2 x4 [PDB; PDB:7mwm, PDB:6cnq, PDB:7mwk, PDB:6c2f, PDB:6cnp, PDB:6c1t, PDB:6c1u, PDB:6c1a]